Pdia3, protein disulfide isomerase family A, member 3 (Rattus norvegicus)

Lipid-related gene in the LIPID MAPS Proteome Database (LMP012593). Gene ID 29468. UniProt P11598.

Synonyms: ER60; ERp57; Grp58;
Map Location: 3q35
EC Number: 5.3.4.1
Summary: interacts with thiazide-sensitive sodium-chloride cotransporter in the kidney and is induced by glucose deprivation [RGD, Feb 2006]
KEGG pathways: Antigen processing and presentation; Protein processing in endoplasmic reticulum
Reactome pathways: Adaptive Immune System; Antigen Presentation: Folding, assembly and peptide loading of class I MHC; Antigen processing-Cross presentation; Asparagine N-linked glycosylation; Calnexin/calreticulin cycle; Class I MHC mediated antigen processing & presentation; ER-Phagosome pathway; Immune System; Metabolism of proteins; N-glycan trimming in the ER and Calnexin/Calreticulin cycle; Post-translational protein modification
GO function: poly(A) RNA binding (IEA); protein disulfide isomerase activity (IBA)
GO process: cell redox homeostasis (IEA); positive regulation of extrinsic apoptotic signaling pathway (IEA); protein folding (IBA); response to endoplasmic reticulum stress (IBA)
GO component: cell surface (IBA); endoplasmic reticulum (ISS); extracellular vesicular exosome (IEA); nucleus (IEA); smooth endoplasmic reticulum (IDA)
Domains: Disulphide_isomerase; Protein disulphide isomerase; Thioredoxin, conserved site; Thioredoxin-like fold; Thioredoxin_domain